YNCK0019W (SGD:S000006516)
GO-CAM causal activity model. Organism: Saccharomyces cerevisiae S288C.

Annotated activities:
- YNCK0019W acts in translational elongation [PMID 9023104]
- YNCK0019W has triplet codon-amino acid adaptor activity [PMID 9023104]
Other statements:
- YNCK0019W (located in cytosol) [PMID 9023104]